Melanocortin-2 receptor accessory protein (gene MRAP, UniProt Q8TCY5, HMDBP12760); also called B27, Fat cell-specific low molecular weight protein, Fat tissue-specific low MW protein

Organism: Homo sapiens
Specific function: Modulator of melanocortin receptors (MC1R, MC2R, MC3R, MC4R and MC5R). Acts by increasing ligand-sensitivity of melanocortin receptors and enhancing generation of cAMP by the receptors. Required both for MC2R trafficking to the cell surface of adrenal cells and for signaling in response to corticotropin (ACTH). May be involved in the intracellular trafficking pathways in adipocyte cells.
Domains: MRAP (PF15183)

Pathways
Cortisol synthesis and secretion (map04927); Cushing syndrome (map04934)

Gene Ontology
Biological process: protein localization to plasma membrane; negative regulation of adenylate cyclase-activating G protein-coupled receptor signaling pathway; negative regulation of protein localization to plasma membrane; positive regulation of adenylate cyclase-activating G protein-coupled receptor signaling pathway; regulation of adenylate cyclase-activating G protein-coupled receptor signaling pathway
Cellular component: integral to membrane; endoplasmic reticulum membrane; endoplasmic reticulum; plasma membrane; intracellular membrane-bounded organelle
Molecular function: identical protein binding; corticotropin hormone receptor binding; signaling receptor regulator activity; type 1 melanocortin receptor binding; type 3 melanocortin receptor binding; type 4 melanocortin receptor binding; type 5 melanocortin receptor binding

References
PMID 15489334, PMID 19329486, PMID 20371771, PMID 15654338, PMID 12054497, PMID 12036298